Text mining of the figure suggests these Homo sapiens genes: BCAR4, SNIP1, HK2, PFKFB3, GLI1, SMO, PTCH1, GAS1, SOX2

Caption: Influence of different lncRNAs on Hedgehog CSC signaling pathway.
Paper: Influence of Long Non-Coding RNA in the Regulation of Cancer Stem Cell Signaling Pathways. Kevina Sonawala, et al. Cells. 2022 Nov;11(21):3492. PMC9656902, F5
Pathway figure: Influence of Long Non-Coding RNA in the Regulation of Cancer Stem Cell Signaling Pathways
